Helicobacter pylori cagA status and gastric mucosa-associated lymphoid tissue lymphoma: a systematic review and meta-analysis
Helicobacter pylori cagA status and gastric mucosa-associated lymphoid tissue lymphoma: a systematic review and meta-analysis. Masoud Keikha, et al. J Health Popul Nutr. 2022;41:2. PMC8722127, F4

Colonization of the stomach with cagA-positive H. pylori strains and progression to DLBCL. Following long-term colonization of the bacterium in stomach mucosa, CagA protein is secreted into cells via T4SS. Upon entrance of CagA, intracellular CagA-SHP2 complex is formed. Although there is probably no association between the CagA and progression of PGL to MALT lymphoma, this complex potentially stimulates the lymphogenesis process and ultimately DLBCL by activating on ERK1, ERK2, p38MAPKs, BCL2, and NF-κB, as well as inhibiting p53 or the JAK-STAT signaling pathway. It also damages DNA and microRNA by producing reactive oxygen and nitrogen species (RONS)
